8-Amino-7-(carboxyamino)nonanoate
KEGG compound C22458

Properties
* Formula: C10H20N2O4
* Exact mass: 232.1423
* Mol weight: 232.28

Reactions
* 7,8-Diaminononanoate + CO2 <=> 8-Amino-7-(carboxyamino)nonanoate (R12933, EC 6.3.3.3)
* 8-Amino-7-(carboxyamino)nonanoate + ATP <=> Dethiobiotin + ADP + Orthophosphate (R12934, EC 6.3.3.3)
* 8-Amino-7-oxononanoate + Protein lysine + CO2 <=> 8-Amino-7-(carboxyamino)nonanoate + [Protein]-(S)-2-amino-6-oxohexanoate (R12935, EC 2.6.1.121)

Pathways
* Biotin metabolism (map00780)
* Metabolic pathways (map01100)
* Biosynthesis of cofactors (map01240)

Modules
* Biotin biosynthesis, BioU pathway, pimeloyl-ACP/CoA => biotin (M00950)

Cross-references
* PubChem: 497619817
